# C1QL1
Organism: Homo sapiens
Protein name: C1q-related factor

Receptors in cell-cell communication lists:
1. ADGRB3 (Adhesion G protein-coupled receptor B3): listed by CellChatDB v2, CellPhoneDB v5, ConnectomeDB2025, ICELLNET v2, OmniPath ligrecextra; ADGRB signalling; cell-cell contact; Signaling by Complement; ligand-receptor; Adhesion GPCR; inferred from the human pair; PMID 31462748, 21262840, 28968187